Organism: Pseudomonas paraeruginosa (strain DSM 24068 / PA7) (Pseudomonas aeruginosa (strain PA7))

Member: Coenzyme PQQ synthesis protein A, gene pqqA (PSPA7_3309), UniProt A6V6I4
  Function: Required for coenzyme pyrroloquinoline quinone (PQQ) biosynthesis. PQQ is probably formed by cross-linking a specific glutamate to a specific tyrosine residue and excising these residues from the peptide.
  Evidence for the pathway: by sequence model
Member: Coenzyme PQQ synthesis protein B, gene pqqB (PSPA7_3308), UniProt A6V6I3
  Function: May be involved in the transport of PQQ or its precursor to the periplasm.
  Evidence for the pathway: by sequence model
Member: PqqA binding protein, gene pqqD (PSPA7_3306), UniProt A6V6I1
  Function: Functions as a PqqA binding protein and presents PqqA to PqqE, in the pyrroloquinoline quinone (PQQ) biosynthetic pathway.
  Evidence for the pathway: by sequence model

Pathway: pyrroloquinoline quinone biosynthesis (cofactor biosynthesis) in Pseudomonas paraeruginosa (strain DSM 24068 / PA7) (Pseudomonas aeruginosa (strain PA7)).
